Caption: — Schematic representation of fibroblast reprogramming (education) by CRC cell-derived sEVs. (A) Although both colorectal cancer cell lines (HCT116 and HT29) release sEVs, HT29 produces these vesicles in greater concentration, which can be explained, at least in part, due to higher amounts of mediators of biogenesis pathway, as well as Src kinase. Interestingly, HT29 not only has a higher amount of Lmwptp, but this protein is part of the sEVs cargo. (B) In relation to the biological relevance of these sEVs, in the present study, it was observed that they can educate normal fibroblasts, stimulating them to proliferate, migrate and acquire the characteristic of myoblasts.
Paper: Colorectal Cancer Cell-Derived Small Extracellular Vesicles Educate Human Fibroblasts to Stimulate Migratory Capacity. Stefano Piatto Clerici, et al. Front Cell Dev Biol. 2021;9:696373. PMC8320664, F7
Pathway figure: Colorectal Cancer Cell-Derived Small Extracellular Vesicles Educate Human Fibroblasts to Stimulate Migratory Capacity
